C1a-C1b:*-S2a:C2b-C1b; C2b-C1b:*-*:C1a+C2c-C1b+C1c; C2c-C1c:*-*:C2b+C6a+N1a-C1b+C6a+N1a
KEGG reaction class RC02309 (atom-type changes at the reaction centre, the different atoms and the matched atoms)

## Substrate-product pairs
L-Methionine / 2-Aminobut-2-enoate
L-Cystathionine / 2-Aminobut-2-enoate

## Reactions
L-Cystathionine <=> L-Cysteine + 2-Aminobut-2-enoate (R08632)
L-Methionine <=> Methanethiol + 2-Aminobut-2-enoate (R08635)
